LINC01091 (Homo sapiens): relations recorded in Comparative Toxicogenomics Database

LINC01091 is affected by 4,4'-sulfonyldiphenol [PMID 31601247]; butanal [PMID 26079696]; pentanal [PMID 26079696].